Target: RPL17
Organism: Homo sapiens
Identifier: P18621
Protein name: Large ribosomal subunit protein uL22

Regulation collected from pathway and interaction resources:
Signalling regulators without a cited paper, each acts on RPL17: MAP3K14, MAP3K3, RIPK1 [PhosphoPoint]
FOXP3 (Forkhead box protein P3) regulates transcription of RPL17 [HTRIdb; PMID 20554955]
Binding partners, no direction known: SNUPN [HPRD, SPIKE; PMID 16169070, 17145710]

Intercellular roles and location: intracellular